Organism: Homo sapiens
Source: CollecTRI2
Regulator class: DNA-binding transcription factor
Content: signed links from curated resources and from text mining of abstracts (ExTRI2); counts in brackets are statements of an increase or a decrease

Activated targets (18):
- MIR17HG (miR-17-92a-1 cluster host gene): ExTRI2; PMID 23872792
- SAMD9 (sterile alpha motif domain containing 9): ExTRI2; PMID 31646435
- HAND2 (heart and neural crest derivatives expressed 2): ExTRI2; PMID 22236961
- MYC (MYC proto-oncogene, bHLH transcription factor): ExTRI2; PMID 30677006
- STAT3 (signal transducer and activator of transcription 3): ExTRI2 (2 up, 0 down); PMID 30622439
- ZEB2 (zinc finger E-box binding homeobox 2): ExTRI2; PMID 30622439, 27761656
- ZEB1 (zinc finger E-box binding homeobox 1): ExTRI2; PMID 30622439
- CDH2 (cadherin 2): ExTRI2; PMID 30622439
- MPO (myeloperoxidase): ExTRI2; PMID 35008283
- MMP2 (matrix metallopeptidase 2): ExTRI2; PMID 30677006
- VIM (vimentin): ExTRI2 (2 up, 0 down); PMID 30622439, 30677006
- DBH (dopamine beta-hydroxylase): ExTRI2; PMID 22236961
- CCND1 (cyclin D1): ExTRI2; PMID 30677006
- TWIST1 (twist family bHLH transcription factor 1): ExTRI2; PMID 30622439
- TH (tyrosine hydroxylase): ExTRI2; PMID 22236961
- BACH1 (BTB domain and CNC homolog 1): ExTRI2 (2 up, 0 down); PMID 31591481
- NECAB2 (N-terminal EF-hand calcium binding protein 2): ExTRI2; PMID 29893745
- FOS (Fos proto-oncogene, AP-1 transcription factor subunit): ExTRI2; PMID 37037872

Repressed targets (6):
- ACTA2 (actin alpha 2, smooth muscle): SIGNOR, GEREDB (0 up, 4 down); PMID 15886193
- BCL2L11 (BCL2 like 11): ExTRI2 (1 up, 1 down); PMID 23872792
- CDH1 (cadherin 1): ExTRI2 (0 up, 2 down); PMID 30677006, 30622439
- HOXB9 (homeobox B9): ExTRI2; PMID 1347944
- MYLK (myosin light chain kinase): ExTRI2, SIGNOR (0 up, 5 down); PMID 15886193
- TAGLN (transgelin): ExTRI2, SIGNOR, GEREDB (0 up, 5 down); PMID 15886193

Targets with no sign in the literature, given a positive sign by the database's default rules (4):
- DCC (DCC netrin 1 receptor): ExTRI2; PMID 9126347
- APC (APC regulator of Wnt signaling pathway): ExTRI2; PMID 9126347
- ADAM17 (ADAM metallopeptidase domain 17): ExTRI2; PMID 30355783
- TGFB1 (transforming growth factor beta 1): ExTRI2; PMID 9126347

Regulator: HOXB8 (homeobox B8)
